Slc5a12: innate immunity interactions
Curated in InnateDB. Organism: Mus musculus.

- Slc5a12 interacts with Irf8 (physical association; Slc5a12 dna). chromatin immunoprecipitation array, macrophage, ascites, PMID 21731497